Recon3D: Transport, extracellular (part 19 of 22)
Organism: Homo sapiens
2851 reactions and 317 genes.

2358. Fatty Acid Transport via Diffusion
   Margaric Acid [extracellular space] <=> Margaric Acid [cytosol]

2359. HMR 0239
   H2O [cytosol] + ATP [cytosol] + Margaric Acid [cytosol] => H+ [cytosol] + ADP [cytosol] + Orthophosphate [cytosol] + Margaric Acid [extracellular space]
   Genes: ABCA1

2360. Fatty Acid Electroneutral Transport
   Sodium [cytosol] + Lignocerate [cytosol] <=> Sodium [extracellular space] + Lignocerate [extracellular space]
   Genes: SLC27A5 or SLC27A2
   Evidence: PMID 10479480, 12856180, 15522816
   Note: electroneutral transport NJ

2361. Fatty Acid Transport via Diffusion
   Lignocerate [extracellular space] <=> Lignocerate [cytosol]
   Genes: SLC27A2
   Evidence: PMID 11788354, 12864740

2362. ATP-Binding Cassette (ABC) Tcdb:3.A.1.211.1
   H2O [cytosol] + ATP [cytosol] + Lignocerate [cytosol] => H+ [cytosol] + ADP [cytosol] + Orthophosphate [cytosol] + Lignocerate [extracellular space]
   Genes: ABCA1
   Evidence: PMID 16858612

2363. Lignocerate Transport by FATP
   ATP [cytosol] + CoA [cytosol] + Lignocerate [extracellular space] => AMP [cytosol] + Diphosphate [cytosol] + Tetracosanoyl Coenzyme A [cytosol]
   Genes: SLC27A1 or SLC27A2

2364. Fatty Acid Transport via Diffusion
   Linoelaidic Acid (All Trans C18:2) [extracellular space] <=> Linoelaidic Acid (All Trans C18:2) [cytosol]
   Evidence: PMID 11788354, 12864740

2365. HMR 0277
   H2O [cytosol] + ATP [cytosol] + Linoelaidic Acid (All Trans C18:2) [cytosol] => H+ [cytosol] + ADP [cytosol] + Orthophosphate [cytosol] + Linoelaidic Acid (All Trans C18:2) [extracellular space]
   Genes: ABCA1

2366. Linoleic Acid (N-C18:2) Transport in via Diffusion
   Linoleate [extracellular space] <=> Linoleate [cytosol]
   Genes: SLC27A5
   Evidence: PMID 11788354, 12864740

2367. ATP-Binding Cassette (ABC) Tcdb:3.A.1.211.1, EC 1.3.3.6
   H2O [cytosol] + ATP [cytosol] + Linoleate [cytosol] => H+ [cytosol] + ADP [cytosol] + Orthophosphate [cytosol] + Linoleate [extracellular space]
   Genes: ABCA1
   Evidence: PMID 16858612

2368. Uptake of Linoleic Acid
   ATP [cytosol] + CoA [cytosol] + Linoleate [extracellular space] => AMP [cytosol] + Diphosphate [cytosol] + Linoleic Coenzyme A [cytosol]
   Genes: SLC27A4
   Evidence: PMID 10518211, 20086080, 12856180
   Note: major intestinal fatty acid transport protein, may also act in co-ordination with acyl co-A synthetase. The transport is ATP driven, further the transporter itself has fatty acid activating enzymic properties (PMID: 12856180).

2369. HMR 0017, EC 6.2.1.3
   Smcfa-Blood-Pool => 0.125 Octanoate (N-C8:0) + 0.125 Decanoate (N-C10:0) + 0.125 Butyrate + 0.125 Nonanoic Acid + 0.125 Heptylic Acid + 0.125 Undecylic Acid + 0.125 Valeric Acid + 0.125 Caproic Acid  (extracellular space)

2370. HMR 0176
   Nonanoic Acid [extracellular space] <=> Nonanoic Acid [cytosol]
   Genes: SLC27A6 or FABP3 or SLC27A1 or CD36 or SLC27A3 or FABP2 or FABP1 or FABP7 or FABP5 or SLC27A4 or FABP6 or FABP4 or FABP12 or FABP9

2371. HMR 0170
   Heptylic Acid [extracellular space] <=> Heptylic Acid [cytosol]
   Genes: SLC27A6 or FABP3 or SLC27A1 or CD36 or SLC27A3 or FABP2 or FABP1 or FABP7 or FABP5 or SLC27A4 or FABP6 or FABP4 or FABP12 or FABP9

2372. HMR 0183
   Undecylic Acid [extracellular space] <=> Undecylic Acid [cytosol]
   Genes: SLC27A6 or FABP3 or SLC27A1 or CD36 or SLC27A3 or FABP2 or FABP1 or FABP7 or FABP5 or SLC27A4 or FABP6 or FABP4 or FABP12 or FABP9

2373. HMR 0164
   Valeric Acid [extracellular space] <=> Valeric Acid [cytosol]
   Genes: SLC27A6 or FABP3 or SLC27A1 or CD36 or SLC27A3 or FABP2 or FABP1 or FABP7 or FABP5 or SLC27A4 or FABP6 or FABP4 or FABP12 or FABP9

2374. HMR 0167
   Caproic Acid [extracellular space] <=> Caproic Acid [cytosol]
   Genes: SLC27A6 or FABP3 or SLC27A1 or CD36 or SLC27A3 or FABP2 or FABP1 or FABP7 or FABP5 or SLC27A4 or FABP6 or FABP4 or FABP12 or FABP9

2375. Octanoate Transport via Diffusion
   Octanoate (N-C8:0) [extracellular space] <=> Octanoate (N-C8:0) [cytosol]

2376. Transport of Octanoate (Octanoic Acid, Caprylate), Extracellular
   Octanoate (N-C8:0) [cytosol] <=> Octanoate (N-C8:0) [extracellular space]

2377. HMR_0029
   Activation-PPARA [cytosol] => Activation-PPARA [extracellular space]
   Genes: ABCB4 or APOA5 or APOA1 or CCN2 or CD36 or AGT or APOA2 or ABCA1 or ANGPTL4
   Evidence: PMID 12505311, 14999402, 19710929, 17604218, 16476485, 18288277, 16503871, 10529898, 11330046

2378. HMR 0317
   H2O [cytosol] + ATP [cytosol] + Docosanoic Acid [cytosol] => H+ [cytosol] + ADP [cytosol] + Orthophosphate [cytosol] + Docosanoic Acid [extracellular space]
   Genes: ABCA1

2379. HMR 0321
   H2O [cytosol] + ATP [cytosol] + 13-Docosenoate [cytosol] => H+ [cytosol] + ADP [cytosol] + Orthophosphate [cytosol] + 13-Docosenoate [extracellular space]
   Genes: ABCA1

2380. HMR_0470
   H2O [cytosol] + ATP [cytosol] + Bile-Pc-Pool [cytosol] => H+ [cytosol] + ADP [cytosol] + Orthophosphate [cytosol] + Bile-Pc-Pool [extracellular space]
   Genes: ABCB4
   Evidence: PMID 12663868, 16622704, 17404808

2381. HMR 0770
   D-Glucosyl-N-Acylsphingosine [cytosol] <=> D-Glucosyl-N-Acylsphingosine [extracellular space]
   Genes: GLTP

2382. Endocytosis of Glucosylceramide
   H2O [Golgi apparatus] + ATP [Golgi apparatus] + D-Glucosyl-N-Acylsphingosine [extracellular space] => H+ [Golgi apparatus] + D-Glucosyl-N-Acylsphingosine [Golgi apparatus] + Orthophosphate [Golgi apparatus] + ADP [Golgi apparatus]

2383. Vesicle Transport of Glucosylceramide from Golgi to Extracellular
   D-Glucosyl-N-Acylsphingosine [Golgi apparatus] => D-Glucosyl-N-Acylsphingosine [extracellular space]

2384. Endocytosis of Glucosylceramide
   H2O [lysosome] + ATP [lysosome] + D-Glucosyl-N-Acylsphingosine [extracellular space] => Orthophosphate [lysosome] + H+ [lysosome] + D-Glucosyl-N-Acylsphingosine [lysosome] + ADP [lysosome]

2385. HMR 1897
   H2O [endoplasmic reticulum] + ATP [endoplasmic reticulum] + Mono(Glucosyluronic Acid)Bilirubin [endoplasmic reticulum] => ADP [endoplasmic reticulum] + Mono(Glucosyluronic Acid)Bilirubin [extracellular space] + H+ [endoplasmic reticulum] + Orthophosphate [endoplasmic reticulum]
   Genes: ABCC2 or ABCC1
   Evidence: PMID 16983557, 16847695

2386. HMR_4938
   3 Sodium [extracellular space] + Succinate [extracellular space] => 3 Sodium [cytosol] + Succinate [cytosol]
   Genes: SLC13A3
   Evidence: PMID 12739168, 12915942

2387. HMR_5231
   LPL [cytosol] <=> LPL [extracellular space]

2388. HMR_5232
   HDL-Remnant (High-Density Lipoprotein) [extracellular space] => HDL-Remnant (High-Density Lipoprotein) [lysosome]

2389. HMR_5236
   HDL (High-Density Lipoprotein) [endoplasmic reticulum] => HDL (High-Density Lipoprotein) [extracellular space]

2390. HMR_5237
   LDL-Remnant (Low-Density Lipoprotein) [extracellular space] => LDL-Remnant (Low-Density Lipoprotein) [lysosome]

2391. HMR_5240
   LDL (Low-Density Lipoprotein) [endoplasmic reticulum] => LDL (Low-Density Lipoprotein) [extracellular space]

2392. HMR_5246
   Chylomicron-Remnant [extracellular space] => Chylomicron-Remnant [lysosome]
   Genes: LDLR

2393. HMR_5996
   3 Sodium [extracellular space] + Citrate [extracellular space] => 3 Sodium [cytosol] + Citrate [cytosol]
   Genes: SLC7A6 or SLC13A3
   Evidence: PMID 12739168, 12915942

2394. HMR 6359
   2 Sodium [extracellular space] + Deoxyguanosine [extracellular space] => 2 Sodium [cytosol] + Deoxyguanosine [cytosol]
   Genes: SLC28A3
   Evidence: PMID 12856181

2395. HMR 6362
   2 Sodium [extracellular space] + Deoxyuridine [extracellular space] => 2 Sodium [cytosol] + Deoxyuridine [cytosol]
   Genes: SLC28A3
   Evidence: PMID 12856181

2396. HMR 6363
   2 Sodium [extracellular space] + 2-Deoxyadenosine [extracellular space] => 2 Sodium [cytosol] + 2-Deoxyadenosine [cytosol]
   Genes: SLC28A3
   Evidence: PMID 12856181

2397. HMR 6364
   2 Sodium [extracellular space] + Deoxycytidine [extracellular space] => 2 Sodium [cytosol] + Deoxycytidine [cytosol]
   Genes: SLC28A3
   Evidence: PMID 12856181

2398. HMR 6365
   2 Sodium [extracellular space] + Deoxyinosine [extracellular space] => 2 Sodium [cytosol] + Deoxyinosine [cytosol]
   Genes: SLC28A3
   Evidence: PMID 12856181

2399. HMR_6439
   Gama-Tocotrienol [extracellular space] => Gama-Tocotrienol [cytosol]

2400. HMR_6991
   Nitrite [cytosol] <=> Nitrite [extracellular space]

2401. HMR_7109
   Benzpyrene [extracellular space] => Benzpyrene [cytosol]

2402. HMR_7115
   Trichloroethene [extracellular space] => Trichloroethene [cytosol]

2403. HMR_7117
   Bromobenzene [extracellular space] => Bromobenzene [cytosol]

2404. HMR_7119
   7,12-Dimethylbenz[A]Anthracene [extracellular space] => 7,12-Dimethylbenz[A]Anthracene [cytosol]

2405. HMR_7121
   4-(N-Nitrosomethylamino)-1-(3-Pyridyl)-1-Butanone [extracellular space] => 4-(N-Nitrosomethylamino)-1-(3-Pyridyl)-1-Butanone [cytosol]

2406. HMR_7123
   1-Nitronaphthalene [extracellular space] => 1-Nitronaphthalene [cytosol]

2407. HMR_7125
   1,1-Dichloroethylene [extracellular space] => 1,1-Dichloroethylene [cytosol]

2408. HMR_7127
   1,2-Dibromoethane [extracellular space] => 1,2-Dibromoethane [cytosol]

2409. HMR_7660
   Apoc-Lysine [cytosol] <=> Apoc-Lysine [extracellular space]

2410. HMR 7898
   Iinosine-5'-Triphosphate [cytosol] <=> Iinosine-5'-Triphosphate [extracellular space]

2411. HMR 7900
   Deoxyinosine-5'-Triphosphate [cytosol] <=> Deoxyinosine-5'-Triphosphate [extracellular space]

2412. HMR_7901
   Hemoglobin [cytosol] <=> Hemoglobin [extracellular space]
   Evidence: PMID 12883891, 12856180, 11023036, 1554704, 18021224, 4553030, 793184, 8725559, 8781017, 12739169

2413. HMR 7906
   Dihydroneopterin [cytosol] <=> Dihydroneopterin [extracellular space]

2414. HMR 8023
   Peptidyl-L-Lysine [cytosol] <=> Peptidyl-L-Lysine [extracellular space]

2415. HMR 8056
   Hydroxy Nifedipine [cytosol] <=> Hydroxy Nifedipine [extracellular space]

2416. HMR 8374
   Chitin [cytosol] <=> Chitin [extracellular space]

2417. HMR 8567
   Maltodecaose [cytosol] <=> Maltodecaose [extracellular space]

2418. HMR_8798
   Phenylacetylglycine [cytosol] <=> Phenylacetylglycine [extracellular space]

2419. HMR_8877
   2 Sodium [extracellular space] + D-Galactose [extracellular space] => 2 Sodium [cytosol] + D-Galactose [cytosol]
   Genes: SLC5A1

2420. HMR_9173
   Xanthosine 5'-Triphosphate [cytosol] <=> Xanthosine 5'-Triphosphate [extracellular space]

2421. HMR 9175
   Itaconic Acid [cytosol] <=> Itaconic Acid [extracellular space]

2422. HMR_9183
   Adenosine Diphosphoglucose [cytosol] <=> Adenosine Diphosphoglucose [extracellular space]

2423. HMR 9184
   Adenosine-5'-Diphosphate-D-Mannose [cytosol] <=> Adenosine-5'-Diphosphate-D-Mannose [extracellular space]

2424. HMR 9185
   D-Ribulose [cytosol] <=> D-Ribulose [extracellular space]

2425. HMR 9187
   D-Glucose 1,6-Bisphosphate [cytosol] <=> D-Glucose 1,6-Bisphosphate [extracellular space]

2426. HMR 9188
   Hyodesoxycholic Acid [cytosol] <=> Hyodesoxycholic Acid [extracellular space]

2427. HMR 9189
   Glycodeoxycholic Acid [cytosol] <=> Glycodeoxycholic Acid [extracellular space]

2428. HMR 9191
   D-Serine [extracellular space] => D-Serine [cytosol]
   Genes: SLC7A10 or SLC3A2

2429. HMR_9585
   H+ [cytosol] + Quinidine [extracellular space] => H+ [extracellular space] + Quinidine [cytosol]
   Genes: SLC67A1

2430. HMR_9586
   Magnesium [extracellular space] => Magnesium [cytosol]
   Genes: SLC41A1 or SLC41A2

2431. HMR_9587
   Cu2+ [extracellular space] => Cu2+ [cytosol]
   Genes: SLC31A1

2432. HMR 9608
   2 Sodium [extracellular space] + Lipoate [extracellular space] => 2 Sodium [cytosol] + Lipoate [cytosol]
   Genes: SLC5A6

2433. Na+/succinate symporter
   Sodium [extracellular space] + Succinate [extracellular space] => Sodium [cytosol] + Succinate [cytosol]
   Genes: SLC13A2

2434. HMR 9619
   H+ [extracellular space] + Creatinine [extracellular space] => H+ [cytosol] + Creatinine [cytosol]
   Genes: SLC47A1 or SLC47A2

2435. HMR 9621
   Sodium [extracellular space] + Sulfotaurolithocholate [extracellular space] => Sodium [cytosol] + Sulfotaurolithocholate [cytosol]
   Genes: SLC10A6

2436. HMR 9635
   Glycophosphatidylinositol (Gpi) Signal Sequence (C-Terminal Peptide) [cytosol] <=> Glycophosphatidylinositol (Gpi) Signal Sequence (C-Terminal Peptide) [extracellular space]

2437. HMR_9637
   5'-Deoxyadenosine [cytosol] <=> 5'-Deoxyadenosine [extracellular space]

2438. HMR 9638
   4-Aminobutanal [cytosol] <=> 4-Aminobutanal [extracellular space]

2439. HMR 9639
   Alloxan [cytosol] <=> Alloxan [extracellular space]

2440. HMR 9640
   Galactosyl Glucosyl Ceramide [cytosol] <=> Galactosyl Glucosyl Ceramide [extracellular space]

2441. Lactosylceramide Endocytosis
   Galactosyl Glucosyl Ceramide [extracellular space] => Galactosyl Glucosyl Ceramide [Golgi apparatus]

2442. Lactosylceramide Endocytosis
   Galactosyl Glucosyl Ceramide [extracellular space] => Galactosyl Glucosyl Ceramide [lysosome]

2443. HMR 9642
   Adenosine-5'-Diphosphate-D-Ribose 2-Phosphate [cytosol] <=> Adenosine-5'-Diphosphate-D-Ribose 2-Phosphate [extracellular space]

2444. HMR 9644
   (Gal)4 (Glc)1 (GlcNAc)3 (LFuc)2 (Cer)1 [cytosol] <=> (Gal)4 (Glc)1 (GlcNAc)3 (LFuc)2 (Cer)1 [extracellular space]

2445. HMR 9647
   V3(Neuac)2-Gb5Cer ((Gal)3 (GalNAc)1 (Glc)1 (Neu5Ac)2 (Cer)1) [cytosol] <=> V3(Neuac)2-Gb5Cer ((Gal)3 (GalNAc)1 (Glc)1 (Neu5Ac)2 (Cer)1) [extracellular space]

2446. HMR 9648
   ((N-Acetyl-D-Glucosaminyl)5-(Alpha-D-Mannosyl)2-Beta-D-Mannosyl-Diacetylchitobiosyl)-L-Asparagine (Protein) [cytosol] <=> ((N-Acetyl-D-Glucosaminyl)5-(Alpha-D-Mannosyl)2-Beta-D-Mannosyl-Diacetylchitobiosyl)-L-Asparagine (Protein) [extracellular space]

2447. HMR 9652
   Homovanillate [cytosol] => Homovanillate [extracellular space]

2448. HMR_9653
   Deacylated-Glycophosphatidylinositol (Gpi)-Anchored Protein [cytosol] <=> Deacylated-Glycophosphatidylinositol (Gpi)-Anchored Protein [extracellular space]

2449. HMR_9654
   Deacylated-(Phosphoethanolaminyl-Dimannosyl),(Phosphoethanolaminyl)-Mannosyl-Glucosaminyl-Acylphosphatidylinositol [cytosol] <=> Deacylated-(Phosphoethanolaminyl-Dimannosyl),(Phosphoethanolaminyl)-Mannosyl-Glucosaminyl-Acylphosphatidylinositol [extracellular space]

2450. HMR 9656
   4 Hydroxy Retinoic Acid [cytosol] <=> 4 Hydroxy Retinoic Acid [extracellular space]

2451. HMR 9657
   2-Keto-3-Deoxy-D-Glycero-D-Galactononic Acid [cytosol] <=> 2-Keto-3-Deoxy-D-Glycero-D-Galactononic Acid [extracellular space]

2452. HMR 9658
   M3Gacpail Prot Heparan Sulfate [cytosol] <=> M3Gacpail Prot Heparan Sulfate [extracellular space]

2453. HMR_9659
   Eumelanin [cytosol] <=> Eumelanin [extracellular space]

2454. HMR 9663
   ({[(mannosyl),(phosphoethanolaminyl)]-dimannosyl},{phosphoethanolaminyl})-mannosyl-glucosaminyl-acylphosphatidylinositol-Protein (M4B) [cytosol] <=> ({[(mannosyl),(phosphoethanolaminyl)]-dimannosyl},{phosphoethanolaminyl})-mannosyl-glucosaminyl-acylphosphatidylinositol-Protein (M4B) [extracellular space]

2455. HMR 9720
   Dolichol, Human Liver Homolog [cytosol] => Dolichol, Human Liver Homolog [extracellular space]

2456. HMR_9728
   Glycogen [cytosol] <=> Glycogen [extracellular space]

2457. HMR_9731
   Glycophosphatidylinositol (Gpi)-Anchored Protein Precursor [cytosol] <=> Glycophosphatidylinositol (Gpi)-Anchored Protein Precursor [extracellular space]

2458. Glucuronidated bile acid excretion (CA-24G)
   H2O [cytosol] + ATP [cytosol] + Cholic acid-24glucuronide, CA-24G [cytosol] => H+ [cytosol] + ADP [cytosol] + Orthophosphate [cytosol] + Cholic acid-24glucuronide, CA-24G [extracellular space]
   Genes: ABCC3 or ABCC3 or ABCC3 or ABCC2 or ABCG2
   Evidence: PMID 10529008, 25210150
   Note: Glucuronidated bile acids in the liver are readily excreted into urine and/or bile. Glucuronidated BAs in the ileocyte and colonocyte are exported across apical membrane by MRP2 or ABCG2 or across the basolateral membrane by MRP3. AH

2459. Glucuronidated Compound Transport (CA-24G)
   Cholic acid-24glucuronide, CA-24G [cytosol] <=> Cholic acid-24glucuronide, CA-24G [endoplasmic reticulum]
   Note: Based on BILDGLCURtr on VMH, which transports similar compound. AH

2460. Glucuronidated bile acid excretion (CDCA-24G)
   H2O [cytosol] + ATP [cytosol] + Chenodeoxycholic acid-24glucuronide, CDCA-24G [cytosol] => H+ [cytosol] + ADP [cytosol] + Orthophosphate [cytosol] + Chenodeoxycholic acid-24glucuronide, CDCA-24G [extracellular space]
   Genes: ABCC3 or ABCB11 or ABCC3 or ABCC3 or ABCC2 or ABCG2
   Evidence: PMID 10529008, 25210150
   Note: Glucuronidated bile acids in the liver are readily excreted into urine and/or bile. Glucuronidated BAs in the ileocyte and colonocyte are exported across apical membrane by MRP2 or ABCG2 or across the basolateral membrane by MRP3. AH

2461. Glucuronidated Compound Transport (CDCA-24G)
   Chenodeoxycholic acid-24glucuronide, CDCA-24G [cytosol] <=> Chenodeoxycholic acid-24glucuronide, CDCA-24G [endoplasmic reticulum]
   Note: Based on BILDGLCURtr on VMH, which transports similar compound. AH

2462. Glucuronidated bile acid excretion (CDCA-3G)
   H2O [cytosol] + ATP [cytosol] + Chenodeoxycholic acid-3glucuronide, CDCA-3G [cytosol] => H+ [cytosol] + ADP [cytosol] + Orthophosphate [cytosol] + Chenodeoxycholic acid-3glucuronide, CDCA-3G [extracellular space]
   Genes: ABCC3 or ABCB11 or ABCC3 or ABCC3 or ABCC2 or ABCG2
   Evidence: PMID 10529008, 25210150
   Note: Glucuronidated bile acids in the liver are readily excreted into urine and/or bile. Glucuronidated BAs in the ileocyte and colonocyte are exported across apical membrane by MRP2 or ABCG2 or across the basolateral membrane by MRP3. AH

2463. Glucuronidated Compound Transport (CDCA-3G)
   Chenodeoxycholic acid-3glucuronide, CDCA-3G [cytosol] <=> Chenodeoxycholic acid-3glucuronide, CDCA-3G [endoplasmic reticulum]
   Note: Based on BILDGLCURtr on VMH, which transports similar compound. AH

2464. Glucuronidated bile acid excretion (DCA-24g)
   H2O [cytosol] + ATP [cytosol] + Deoxycholic acid-24glucuronide, CDA-24G [cytosol] => H+ [cytosol] + ADP [cytosol] + Orthophosphate [cytosol] + Deoxycholic acid-24glucuronide, CDA-24G [extracellular space]
   Genes: ABCC3 or ABCB11 or ABCC3 or ABCC3 or ABCC2 or ABCG2
   Evidence: PMID 10529008, 25210150
   Note: Glucuronidated bile acids in the liver are readily excreted into urine and/or bile. Glucuronidated BAs in the ileocyte and colonocyte are exported across apical membrane by MRP2 or ABCG2 or across the basolateral membrane by MRP3. AH

2465. Glucuronidated Compound Transport (DCA-24g)
   Deoxycholic acid-24glucuronide, CDA-24G [cytosol] <=> Deoxycholic acid-24glucuronide, CDA-24G [endoplasmic reticulum]
   Note: Based on BILDGLCURtr on VMH, which transports similar compound. AH

2466. Glucuronidated bile acid excretion (DCA-3G)
   H2O [cytosol] + ATP [cytosol] + Deoxycholic acid-3glucuronide, CDA-3G [cytosol] => H+ [cytosol] + ADP [cytosol] + Orthophosphate [cytosol] + Deoxycholic acid-3glucuronide, CDA-3G [extracellular space]
   Genes: ABCC3 or ABCB11 or ABCC3 or ABCC3 or ABCC2 or ABCG2
   Evidence: PMID 10529008, 25210150
   Note: Glucuronidated bile acids in the liver are readily excreted into urine and/or bile. Glucuronidated BAs in the ileocyte and colonocyte are exported across apical membrane by MRP2 or ABCG2 or across the basolateral membrane by MRP3. AH

2467. Glucuronidated Compound Transport (DCA-3G)
   Deoxycholic acid-3glucuronide, CDA-3G [cytosol] <=> Deoxycholic acid-3glucuronide, CDA-3G [endoplasmic reticulum]
   Note: Based on BILDGLCURtr on VMH, which transports similar compound. AH

2468. Glucuronidated bile acid excretion (HCA-24G)
   H2O [cytosol] + ATP [cytosol] + Hyocholic acid-24glucuronide, HCA-24G [cytosol] => H+ [cytosol] + ADP [cytosol] + Orthophosphate [cytosol] + Hyocholic acid-24glucuronide, HCA-24G [extracellular space]
   Genes: ABCC3 or ABCB11 or ABCC3 or ABCC3 or ABCC2 or ABCG2
   Evidence: PMID 10529008, 25210150
   Note: Glucuronidated bile acids in the liver are readily excreted into urine and/or bile. Glucuronidated BAs in the ileocyte and colonocyte are exported across apical membrane by MRP2 or ABCG2 or across the basolateral membrane by MRP3. AH

2469. Glucuronidated Compound Transport (HCA-24G)
   Hyocholic acid-24glucuronide, HCA-24G [cytosol] <=> Hyocholic acid-24glucuronide, HCA-24G [endoplasmic reticulum]
   Note: Based on BILDGLCURtr on VMH, which transports similar compound. AH

2470. Glucuronidated bile acid excretion (HCA-6G)
   H2O [cytosol] + ATP [cytosol] + Hyocholic acid-6glucuronide, HCA-6G [cytosol] => H+ [cytosol] + ADP [cytosol] + Orthophosphate [cytosol] + Hyocholic acid-6glucuronide, HCA-6G [extracellular space]
   Genes: ABCC3 or ABCB11 or ABCC3 or ABCC3 or ABCC2 or ABCG2
   Evidence: PMID 10529008, 25210150
   Note: Glucuronidated bile acids in the liver are readily excreted into urine and/or bile. Glucuronidated BAs in the ileocyte and colonocyte are exported across apical membrane by MRP2 or ABCG2 or across the basolateral membrane by MRP3. AH

2471. Glucuronidated Compound Transport (HCA-6G)
   Hyocholic acid-6glucuronide, HCA-6G [cytosol] <=> Hyocholic acid-6glucuronide, HCA-6G [endoplasmic reticulum]
   Note: Based on BILDGLCURtr on VMH, which transports similar compound. AH

2472. Glucuronidated bile acid excretion (HDCA-24G)
   H2O [cytosol] + ATP [cytosol] + Hyodeoxycholic acid-24glucuronide, HDCA-24G [cytosol] => H+ [cytosol] + ADP [cytosol] + Orthophosphate [cytosol] + Hyodeoxycholic acid-24glucuronide, HDCA-24G [extracellular space]
   Genes: ABCC3 or ABCB11 or ABCC3 or ABCC3 or ABCC2 or ABCG2
   Evidence: PMID 10529008, 25210150
   Note: Glucuronidated bile acids in the liver are readily excreted into urine and/or bile. Glucuronidated BAs in the ileocyte and colonocyte are exported across apical membrane by MRP2 or ABCG2 or across the basolateral membrane by MRP3. AH

2473. Glucuronidated Compound Transport (HDCA-24G)
   Hyodeoxycholic acid-24glucuronide, HDCA-24G [cytosol] <=> Hyodeoxycholic acid-24glucuronide, HDCA-24G [endoplasmic reticulum]
   Genes: unknown gene
   Note: Based on BILDGLCURtr on VMH, which transports similar compound. AH

2474. Glucuronidated bile acid excretion (HDCA-6G)
   H2O [cytosol] + ATP [cytosol] + Hyodeoxycholic acid-6glucuronide, HDCA-6G [cytosol] => H+ [cytosol] + ADP [cytosol] + Orthophosphate [cytosol] + Hyodeoxycholic acid-6glucuronide, HDCA-6G [extracellular space]
   Genes: ABCC3 or ABCB11 or ABCC3 or ABCC3 or ABCC2 or ABCG2
   Evidence: PMID 10529008, 25210150
   Note: Glucuronidated bile acids in the liver are readily excreted into urine and/or bile. Glucuronidated BAs in the ileocyte and colonocyte are exported across apical membrane by MRP2 or ABCG2 or across the basolateral membrane by MRP3. AH

2475. Glucuronidated Compound Transport (HDCA-6G)
   Hyodeoxycholic acid-6glucuronide, HDCA-6G [cytosol] <=> Hyodeoxycholic acid-6glucuronide, HDCA-6G [endoplasmic reticulum]
   Note: Based on BILDGLCURtr on VMH, which transports similar compound. AH

2476. Glucuronidated bile acid excretion (LCA-24G)
   H2O [cytosol] + ATP [cytosol] + Lithocholic acid-24glucuronide, CDCA-24G [cytosol] => H+ [cytosol] + ADP [cytosol] + Orthophosphate [cytosol] + Lithocholic acid-24glucuronide, CDCA-24G [extracellular space]
   Genes: ABCC3 or ABCB11 or ABCC3 or ABCC3 or ABCC2 or ABCG2
   Evidence: PMID 10529008, 25210150
   Note: Glucuronidated bile acids in the liver are readily excreted into urine and/or bile. Glucuronidated BAs in the ileocyte and colonocyte are exported across apical membrane by MRP2 or ABCG2 or across the basolateral membrane by MRP3. AH

2477. Glucuronidated Compound Transport (LCA-24G)
   Lithocholic acid-24glucuronide, CDCA-24G [cytosol] <=> Lithocholic acid-24glucuronide, CDCA-24G [endoplasmic reticulum]
   Note: Based on BILDGLCURtr on VMH, which transports similar compound. AH

2478. Glucuronidated bile acid excretion (LCA-3G)
   H2O [cytosol] + ATP [cytosol] + Lithocholic acid-3glucuronide, CDCA-3G [cytosol] => H+ [cytosol] + ADP [cytosol] + Orthophosphate [cytosol] + Lithocholic acid-3glucuronide, CDCA-3G [extracellular space]
   Genes: ABCC3 or ABCB11 or ABCC3 or ABCC3 or ABCC2 or ABCG2
   Evidence: PMID 10529008, 25210150
   Note: Glucuronidated bile acids in the liver are readily excreted into urine and/or bile. Glucuronidated BAs in the ileocyte and colonocyte are exported across apical membrane by MRP2 or ABCG2 or across the basolateral membrane by MRP3. AH

2479. Glucuronidated Compound Transport (LCA-3G)
   Lithocholic acid-3glucuronide, CDCA-3G [cytosol] <=> Lithocholic acid-3glucuronide, CDCA-3G [endoplasmic reticulum]
   Note: Based on BILDGLCURtr on VMH, which transports similar compound. AH

2480. Bile salt transport (hyodeoxycholic acid)
   Hyodesoxycholic Acid [cytosol] <=> Hyodesoxycholic Acid [endoplasmic reticulum]
   Evidence: PMID 15975683
   Note: Based on r0970 on VMH, which transports similar compound. AH

2481. 1A25HVITD2t
   1-Alpha,25-Dihydroxyvitamin D2 [cytosol] <=> 1-Alpha,25-Dihydroxyvitamin D2 [extracellular space]

2482. N1-Methylnicotinamide Transport
   H2O [cytosol] + 1-Methylnicotinamide [cytosol] + ATP [cytosol] => H+ [cytosol] + 1-Methylnicotinamide [extracellular space] + ADP [cytosol] + Orthophosphate [cytosol]
   Note: IT based on information in Bender, 2003, 2nd Ed., Nutritional Biochemistry of the Vitamins, p. 206

2483. Transport of 1-Methylnicotinamide
   1-Methylnicotinamide [extracellular space] <=> 1-Methylnicotinamide [cytosol]
   Evidence: PMID 24870542
   Note: curation of Harvey. Addition of new rxns to Recon for enabling accurate whole-body physiology. Genes/proteins for the metabolic reactions occurance in the respective organ come from Human proteome data by Kim et al. Corresponding metabolites needed to be mentioned with transport reactions.

2484. 25-Hydroxyvitamin D2 Transport from Cytoplasm
   25-Hydroxyvitamin D2 [cytosol] => 25-Hydroxyvitamin D2 [extracellular space]
   Note: is found in blood --> subsequently has to be transported but how? based on Vitamins, G.F.M. Ball,2004, Blackwell publishing, 1st ed (book) pg.193 IT

2485. 25-Hydroxyvitamin D2 Transport in Cytoplasm
   25-Hydroxyvitamin D2 [extracellular space] => 25-Hydroxyvitamin D2 [cytosol]
   Evidence: PMID 12045394
   Note: is found in blood --> subsequently has to be transported but how? based on Vitamins, G.F.M. Ball,2004, Blackwell publishing, 1st ed (book) pg.193 IT. Biochemicql

2486. 25-Hydroxyvitamin D3 Transport from Cytoplasm
   Calcidiol [cytosol] => Calcidiol [extracellular space]
   Evidence: PMID 12045394
   Note: is found in blood --> subsequently has to be transported but how? based on Vitamins, G.F.M. Ball,2004, Blackwell publishing, 1st ed (book) pg.193 IT. Biochemical

2487. Vitamin D Transport by Magalin And Cubulin
   Calcidiol [extracellular space] => Calcidiol [cytosol]
   Genes: GC and LRP2 and CUBN
   Note: is found in blood --> subsequently has to be transported but how? based on Vitamins, G.F.M. Ball,2004, Blackwell publishing, 1st ed (book) pg.193 IT

2488. ADPribose Transport
   Adenosine-5'-Diphosphate-Ribose [extracellular space] => Adenosine-5'-Diphosphate-Ribose [cytosol]
   Genes: CD38
   Evidence: PMID 8394137

2489. Transport of Adenosine-5'-Diphosphate-Ribose
   Adenosine-5'-Diphosphate-Ribose [cytosol] <=> Adenosine-5'-Diphosphate-Ribose [extracellular space]
   Evidence: PMID 24870542
   Note: curation of Harvey. Addition of new rxns to Recon for enabling accurate whole-body physiology. Genes/proteins for the metabolic reactions occurance in the respective organ come from Human proteome data by Kim et al. Corresponding metabolites needed to be mentioned with transport reactions.

2490. Adrenaline Secretion via Secretory Vesicle (ATP Driven)
   H2O [cytosol] + ATP [cytosol] + Adrenaline [cytosol] => H+ [cytosol] + ADP [cytosol] + Orthophosphate [cytosol] + Adrenaline [extracellular space]
   Genes: SLC18A1 or SLC18A2
   Evidence: PMID 12827358, 15383652
   Note: SAB This reaction represents the ATP driven secretion of adrnl from the cell.  It leaves out the vesicle because that is not a compartment.  ATP:H ratio is assumed as 1:3 for vacuolar ATPase and substrate:h ratio is 1:2.  This gives a 3:2 ratio for substrate:ATP

2491. Adrenaline (Epinephrine) Transport, Uniport
   Adrenaline [extracellular space] <=> Adrenaline [cytosol]
   Evidence: PMID 21749716
   Note: taken from RBC model

2492. Biotin Reversible Transport via Proton Symport
   H+ [extracellular space] + Biotin [extracellular space] <=> H+ [cytosol] + Biotin [cytosol]
   Genes: SLC16A1
   Evidence: PMID 10510291, 12739169, 7835905, 8476015, 9508842, 9649795, 9824713

2493. Release of Biotin Across the Basolatral Membrane
   Biotin [cytosol] => Biotin [extracellular space]
   Evidence: PMID 1953660, 21749321, 10064315
   Note: biotin release from the enterocytes along the baso-lateral membrane is carrier protein mediated, Na+ independant and eletroneutral (exact protein involved needs to be further investigated). However pantothenic acid seems to compete with biotin for uptake. also in the presence of pantothenate, more amount of biotin exits enterocytes (PMID: 10064315).

2494. Biotin Transport via Sodium Symport
   H2O [cytosol] + ATP [cytosol] + Sodium [extracellular space] + Biotin [extracellular space] => H+ [cytosol] + ADP [cytosol] + Orthophosphate [cytosol] + Sodium [cytosol] + Biotin [cytosol]
   Genes: SLC5A6
   Evidence: PMID 10329687, 10334869, 12646417, 15561972, 9516450
   Note: _01-25-05 based on Wang et al., 1999, JBC, 274(21), 14875-14888. IT 03-07-05:replaced IT: now based on  Balamurugan et al, 2005, Am J Physiol Renal Physiol, 288, F823-831,2005

2495. Biotin Uptake (Antiport)
   H+ [cytosol] + Biotin [extracellular space] => H+ [extracellular space] + Biotin [cytosol]
   Genes: SLC19A3
   Evidence: PMID 14770311, 15623830

2496. Biotin Transport via Sodium Symport
   H2O [cytosol] + ATP [cytosol] + 2 Sodium [extracellular space] + Biotin [extracellular space] => H+ [cytosol] + ADP [cytosol] + Orthophosphate [cytosol] + 2 Sodium [cytosol] + Biotin [cytosol]
   Genes: SLC5A6

2497. HMR 9609
   2 Sodium [extracellular space] + Biotin [extracellular space] => 2 Sodium [cytosol] + Biotin [cytosol]
   Genes: SLC5A6

2498. Creatine Transport (Sodium Symport) (2:1)
   2 Sodium [extracellular space] + Creatine [extracellular space] <=> 2 Sodium [cytosol] + Creatine [cytosol]
   Genes: SLC6A8 or SLC6A10P
   Evidence: PMID 12719981

2499. Neurotransmitter:Sodium Symporter (Nss) Tcdb:2.A.22.3.4
   Creatine [cytosol] <=> Creatine [extracellular space]
   Genes: SLC6A8
   Evidence: PMID 11165387, 12110547, 12145274, 15918910, 3896131, 9386672

2500. Bile Acid Intracellular Transport
   Glycochenodeoxycholate [extracellular space] <=> Glycochenodeoxycholate [cytosol]
   Note: unknown mechanism, however bile acids need to be secreted out of the cell NJ

2501. ATP-Binding Cassette (ABC) Tcdb:3.A.1.201.2
   H2O [cytosol] + ATP [cytosol] + Glycochenodeoxycholate [cytosol] => H+ [cytosol] + ADP [cytosol] + Orthophosphate [cytosol] + Glycochenodeoxycholate [extracellular space]
   Genes: ABCB11
   Evidence: PMID 14716480, 15209530, 15297262, 1599411, 17416343, 9068608

2502. Active Transport
   Glycochenodeoxycholate [extracellular space] + Lepidimoide [extracellular space] => Glycochenodeoxycholate [cytosol] + Lepidimoide [cytosol]
   Evidence: PMID 14716480, 15209530, 15297262, 1599411, 17416343, 9068608

2503. Glycoside-Pentoside-Hexuronide (Gph):Cation Symporter Tcdb:2.A.28.1.1
   2 Sodium [extracellular space] + Glycochenodeoxycholate [extracellular space] => 2 Sodium [cytosol] + Glycochenodeoxycholate [cytosol]
   Genes: SLC10A1
   Evidence: PMID 11076396, 11819755, 17404808, 6384004

2504. Transport of 2, 6 Dimethylheptanoyl Carnitine, Extracellular
   2,6 Dimethylheptanoyl Carnitine [cytosol] <=> 2,6 Dimethylheptanoyl Carnitine [extracellular space]
   Evidence: PMID 9299016, 9819701
   Note: unknown mechanism for transport -see PMID 9299016, identifies 2,6-dimethylheptanoyl carnitine in the urine! NJ

2505. Transport of 2, 6 Dimethylheptanoyl Carnitine
   2,6 Dimethylheptanoyl Carnitine [extracellular space] <=> 2,6 Dimethylheptanoyl Carnitine [cytosol]
   Note: Added during debugging the metabolomic data sets, to enable their uptake by kidney only, and not other organs.

2506. Fatty Acid Electroneutral Transport
   Sodium [cytosol] + Octadecenoate (N-C18:1) [cytosol] <=> Sodium [extracellular space] + Octadecenoate (N-C18:1) [extracellular space]
   Genes: SLC27A1 or SLC27A1
   Evidence: PMID 12856180, 15522816
   Note: electroneutral transport NJ

2507. Fatty Acid Transport via Diffusion
   Octadecenoate (N-C18:1) [extracellular space] <=> Octadecenoate (N-C18:1) [cytosol]
   Genes: SLC27A5
   Evidence: PMID 11788354, 12864740

2508. ATP-Binding Cassette (ABC) Tcdb:3.A.1.211.1, EC 1.3.3.6
   H2O [cytosol] + ATP [cytosol] + Octadecenoate (N-C18:1) [cytosol] => H+ [cytosol] + ADP [cytosol] + Orthophosphate [cytosol] + Octadecenoate (N-C18:1) [extracellular space]
   Genes: ABCA1
   Evidence: PMID 16858612

2509. Uptake of Octadecenoate
   ATP [cytosol] + CoA [cytosol] + Octadecenoate (N-C18:1) [extracellular space] => AMP [cytosol] + Diphosphate [cytosol] + Octadecenoyl Coenzyme A (N-C18:1 Coenzyme A) [cytosol]
   Genes: SLC27A4
   Evidence: PMID 10518211, 20086080, 12856180
   Note: major intestinal fatty acid transport protein, may also act in co-ordination with acyl co-A synthetase. The transport is ATP driven, further the transporter itself has fatty acid activating enzymic properties (PMID: 12856180).

2510. Fatty Acid Electroneutral Transport
   Sodium [cytosol] + Octadecanoate (N-C18:0) [cytosol] <=> Sodium [extracellular space] + Octadecanoate (N-C18:0) [extracellular space]
   Genes: SLC27A1 or SLC27A1
   Evidence: PMID 12856180, 15522816
   Note: electroneutral transport NJ

2511. Fatty Acid Transport via Diffusion
   Octadecanoate (N-C18:0) [extracellular space] <=> Octadecanoate (N-C18:0) [cytosol]
   Genes: SLC27A5
   Evidence: PMID 11788354, 12864740

2512. HMR 0253
   H2O [cytosol] + ATP [cytosol] + Octadecanoate (N-C18:0) [cytosol] => H+ [cytosol] + ADP [cytosol] + Orthophosphate [cytosol] + Octadecanoate (N-C18:0) [extracellular space]
   Genes: ABCA1
   Evidence: PMID 16858612

2513. Uptake of Octadecanoate (N-C18:0), EC 6.2.1.3
   ATP [cytosol] + CoA [cytosol] + Octadecanoate (N-C18:0) [extracellular space] => AMP [cytosol] + Diphosphate [cytosol] + Stearoyl Coenzyme A (N-C18:0 Coenzyme A) [cytosol]
   Evidence: PMID 10518211, 20086080, 12856180

2514. Fatty Acid Electroneutral Transport
   Sodium [cytosol] + Nervonic Acid [cytosol] <=> Sodium [extracellular space] + Nervonic Acid [extracellular space]
   Genes: SLC27A5 or SLC27A2
   Evidence: PMID 10479480, 12856180, 15522816
   Note: electroneutral transport NJ

2515. Transport of 15-Tetracosenoate, Diffusion
   Nervonic Acid [cytosol] <=> Nervonic Acid [extracellular space]
   Note: no evidence for such reaction,diffusion is assumed.

2516. Transport of 15-Tetracosenoate, Diffusion
   H2O [cytosol] + ATP [cytosol] + Nervonic Acid [extracellular space] => H+ [cytosol] + ADP [cytosol] + Orthophosphate [cytosol] + Nervonic Acid [cytosol]
   Genes: SLC27A1 or SLC27A2 or SLC27A3 or SLC27A4 or SLC27A5 or SLC27A6
   Evidence: PMID 16868315, 17901542, 17495600
   Note: fatty acid transport proteins mediate the uptake of long and very long chain fatty acids. These transport proteins are widely distributed and thought to possess fatty acid activating properties. May requires other proteins also.

2517. Transport of 15-Tetracosenoate, Active Transport
   H2O [cytosol] + ATP [cytosol] + Nervonic Acid [cytosol] => H+ [cytosol] + ADP [cytosol] + Orthophosphate [cytosol] + Nervonic Acid [extracellular space]
   Evidence: PMID 23104810, 24653705, 9831619, 5555776
   Note: Energy required for efflux of long chain fatty acids. We surmised that E. coli already possesses the ability to secrete FFA via native drug efflux pumps or other transport machinery and sought to identify the genes responsible in this study such that they could be overexpressed to allow improved production of FFA.

2518. Blood Group Intracellular Transport
   (Gal)4 (Glc)1 (GlcNac)3 (LFuc)3 (Cer)1 [extracellular space] <=> (Gal)4 (Glc)1 (GlcNac)3 (LFuc)3 (Cer)1 [cytosol]
   Note: unknown mechanism, however these blood groups need to make it to the extracellular surface of cells NJ

2519. HMR_9651
   (Gal)4 (Glc)1 (GlcNac)3 (LFuc)3 (Cer)1 [cytosol] <=> (Gal)4 (Glc)1 (GlcNac)3 (LFuc)3 (Cer)1 [extracellular space]

2520. Blood Group Intracellular Transport
   (Gal)3 (Glc)1 (GlcNac)2 (LFuc)3 (Cer)1 [extracellular space] <=> (Gal)3 (Glc)1 (GlcNac)2 (LFuc)3 (Cer)1 [cytosol]
   Note: unknown mechanism, however these blood groups need to make it to the extracellular surface of cells NJ

2521. HMR_9645
   (Gal)3 (Glc)1 (GlcNac)2 (LFuc)3 (Cer)1 [cytosol] <=> (Gal)3 (Glc)1 (GlcNac)2 (LFuc)3 (Cer)1 [extracellular space]

2522. Blood Group Intracellular Transport
   (Gal)3 (Glc)1 (GlcNac)1 (LFuc)2 (Cer)1 [extracellular space] <=> (Gal)3 (Glc)1 (GlcNac)1 (LFuc)2 (Cer)1 [cytosol]
   Note: unknown mechanism, however these blood groups need to make it to the extracellular surface of cells NJ